# hydrogen cyanide synthase HcnA
KEGG ortholog K10814
Symbol: hcnA
EC: 1.4.99.5

## Reactions catalysed
* Glycine + 2 Acceptor <=> Cyanide ion + CO2 + 2 Reduced acceptor + H+ (R00374)
* Glycine + 2 Acceptor <=> Hydrogen cyanide + CO2 + 2 Reduced acceptor (R05704)

## Pathways
* Cyanoamino acid metabolism (map00460)
* Metabolic pathways (map01100)
* Biosynthesis of secondary metabolites (map01110)

## Functional classification
* KEGG Orthology (KO) > Brite Hierarchies > Protein families: signaling and cellular processes > Bacterial toxins
* Enzymes > 1. Oxidoreductases > 1.4  Acting on the CH-NH2 group of donors > 1.4.99  With unknown physiological acceptors > 1.4.99.5  glycine dehydrogenase (cyanide-forming)
* Bacterial toxins > Not specified > Hydrogen cyanide production

## Genes in model organisms
* Pseudomonas aeruginosa PAO1: hcnA

## Cross-references
* COG: COG0446
* GO: 0050622

## References
* Castric PA. Glycine metabolism by Pseudomonas aeruginosa: hydrogen cyanide biosynthesis. J Bacteriol 130:826-31 (1977) PMID:233722
* Laville J et al. Characterization of the hcnABC gene cluster encoding hydrogen cyanide synthase and anaerobic regulation by ANR in the strictly aerobic biocontrol agent Pseudomonas fluorescens CHA0. J Bacteriol 180:3187-96 (1998) PMID:9620970
